PLP-D-cycloserine isoxazolidinone (cpd47527) in ModelSEED biochemistry

formula C11H11N3O7P, charge -3, mass 328.198; SMILES C=c1[nH]cc(COP(=O)([O-])[O-])c(=CN[C@@H]2CO[N-]C2=O)c1=O; InChIKey CEJBUQJIBXHPNJ-SECBINFHSA-K

MetaCyc CPD-24781

Consumed in:
- PLP-D-cycloserine isoxazolidinone => PLP-D-cycloserine aldimine (rxn59881)
- H2O + PLP-D-cycloserine isoxazolidinone => [(2R)-3-(aminooxy)-propan-2-yl]-amino-PLP (rxn60651)